MNXR147462: ceramide cholinephosphotransferase

Reaction: CDP-choline + a ceramide = CMP + H(+) + sphingomyelin 33:1
Mass and charge balanced.
EC numbers: 2.7.8.3 (ceramide cholinephosphotransferase)

The same reaction in each source database:
- MetaCyc CERAMIDE-CHOLINEPHOSPHOTRANSFERASE-RXN: a ceramide + CDP-choline => a sphingomyelin + CMP + H+
